Relations of Homo sapiens TMEM31 in Comparative Toxicogenomics Database, through Pathway Commons
This database curates links between chemicals and genes. Its gene-to-gene pairs are inferred by rule, often only because both genes are linked to the same chemical, so the cited papers may not show a direct effect.

TMEM31 has its expression controlled by NOG [PMID 27188386].
TMEM31 is affected by 5-aza-2'-deoxycytidine [PMID 23300844]; Arsenic [PMID 25304211]; S-(1,2-dichlorovinyl)-L-cysteine [PMID 35811015]; aflatoxin B1 [PMID 27153756]; amiodarone [PMID 19774075]; benzo[a]pyrene [PMID 27901495]; cadmium atom [PMID 24376830, 35301059]; cisplatin [PMID 23300844]; dorsomorphin [PMID 27188386]; methylmercury chloride [PMID 28001369]; rotenone [PMID 29955902]; silicon dioxide [PMID 25895662]; trichostatin A [PMID 24935251]; tunicamycin [PMID 29453283]; valproic acid [PMID 23179753, 24383497, 25192806, 25979313, 26272509, 27188386].